Organism: Mus musculus
Source: PhosphoSitePlus regulatory sites

Modified sites with a known effect (12):
- S454 phosphorylation: TGFYHFGsTSSSPPI | process: transcription, inhibited | PMID 16141410
- S458 phosphorylation: HFGSTSSsPPISPAS | process: transcription, inhibited | PMID 16141410
- S462 phosphorylation: TSSSPPIsPASSDLS | process: transcription, inhibited | PMID 16141410
- S466 phosphorylation: PPISPASsDLSAAGS | process: transcription, inhibited | PMID 16141410
- S624 phosphorylation: GQTHVLSsTFLSPQC | process: transcription, inhibited | PMID 16141410
- S628 phosphorylation: VLSSTFLsPQCSPQH | process: transcription, inhibited | PMID 16141410
- S632 phosphorylation: TFLSPQCsPQHSPLG | process: transcription, inhibited | PMID 16141410
- S636 phosphorylation: PQCSPQHsPLGGLKS | process: transcription, inhibited | PMID 16141410
- S812 phosphorylation: EVLLNSHsPIGKVSD | function: molecular association, regulation | process: transcription, inhibited | protein binding: CBP (disrupted) | PMID 19776005
- S859 phosphorylation: ELLPGPLsPMHAQLS | function: molecular association, regulation | process: transcription, inhibited | protein binding: CBP (disrupted) | PMID 19776005
- S866 phosphorylation: SPMHAQLsPPSVDSS | function: molecular association, regulation | process: transcription, inhibited | protein binding: CBP (disrupted) | PMID 19776005
- T893 phosphorylation: TMEWLDLtPPSSTPG | function: molecular association, regulation | process: transcription, inhibited | protein binding: CBP (disrupted) | PMID 19776005

Protein: Myocd (myocardin)
Protein type: Cell development/differentiation; Transcription factor
UniProt: Q8VIM5
